IL2 inducible T cell kinase
Class: enzyme
Family: Tec family
Genes: human ITK; mouse Itk; rat Itk

Ligands:
Approved drug: acalabrutinib (inhibitor, inhibition; pIC50 6.0; human; PMID 26641137)
Approved drug: ibrutinib (inhibitor, inhibition; pIC50 8.3; human; PMID 26641137)
BMS-509744 (inhibitor, inhibition, selective; pIC50 7.7; human; PMID 16682193)
GNE-4997 (inhibitor, inhibition; pKi 10.1; human; PMID 25844760)
PRN694 (inhibitor, inhibition, selective; pIC50 9.5; human; PMID 25593320)
WZ4002 (inhibitor, inhibition; pKd 7.4; human; PMID 20033049)
compound 25 [PMID: 31260299] (inhibitor, inhibition; pIC50 6.5; human; PMID 31260299)
compound 4g [PMID: 21316219] (inhibitor, inhibition; pIC50 7.2; human; PMID 21316219)
compound 7 [PMID: 22464456] (inhibitor, inhibition; pIC50 9.5; human; PMID 22464456)
modzatinib (inhibitor, inhibition; pIC50 9.7; human; PMID 40023606)
soquelitinib (inhibitor, inhibition; pIC50 8.0; human)